Pathway figure: Pathophysiology of edema formation in NS
Paper: Pathophysiology, Evaluation, and Management of Edema in Childhood Nephrotic Syndrome. Demetrius Ellis. Front Pediatr. 2015;3:111. PMC4707228, F1

Caption: Pathophysiology of edema formation in NS. In disorders with massive proteinuria and marked hypoalbuminemia but minimal or absent renal inflammatory infiltrate, as in most children with minimal-change disease (MCD), the reduction in capillary colloid oncotic pressure (πcap) favors net fluid exit from the vascular to the interstitial fluid compartment thereby reducing effective circulatory blood volume, denoted as “underfill.” This then triggers secondary, or compensatory, Na+ retention and hemodynamic alterations aimed at achieving blood pressure homeostasis. By contrast, various glomerulonephritides and inflammatory renal disorders, such as acute post-streptococcal glomerulonephritis, may be associated with variable degrees of proteinuria and with pathologic release of mediators, which promote primary renal Na+ and water retention, as well as vasoconstrictive hormones that are released despite an intact or even expanded intravascular volume. These factors together with reduction in glomerular ultrafiltration coefficient (Kf, or LpS in the Starling equation), lead to reduced glomerular filtration rate (GFR) and combine to further limit Na+ excretion, resulting in an “overfill” state and rise in capillary hydraulic pressure (Pcap). In turn, this causes net fluid accumulation in the interstitial fluid compartment. Note that nephrotic urine may be a common pathway for primary Na+ retention in both undefill and overfill disorders (refer to text and Tables – for the mediators sub-serving each of these main mechanisms of edema formation).
